Organism: Xanthomonas campestris pv. campestris (strain B100)

Sub-pathway: sn-glycerol 3-phosphate from glycerol
Step 1 of 1: Glycerol kinase, gene glpK (xcc-b100_0384), UniProt B0RMN0, EC 2.7.1.30
  glycerol + ATP = sn-glycerol 3-phosphate + ADP + H(+) [RHEA:21644]
  Regulation: Inhibited by fructose 1,6-bisphosphate (FBP).
  Function: Key enzyme in the regulation of glycerol uptake and metabolism. Catalyzes the phosphorylation of glycerol to yield sn-glycerol 3-phosphate.
  Evidence for the pathway: by sequence model

Pathway: glycerol degradation via glycerol kinase pathway (polyol metabolism) in Xanthomonas campestris pv. campestris (strain B100).
